EC 2.4.1.128: scopoletin glucosyltransferase

Class: Transferases (EC 2.-.-.-) > Glycosyltransferases (EC 2.4.-.-) > Hexosyltransferases (EC 2.4.1.-)
Reaction catalysed:
- scopoletin + UDP-alpha-D-glucose = scopolin + UDP + H(+)
Rhea reactions: scopoletin + UDP-alpha-D-glucose = scopolin + UDP + H(+) (RHEA:20453)

Swiss-Prot proteins (1 in 1 organisms):
- Nicotiana tabacum (Common tobacco): TOGT1 (Q9AT54)
